Reaction: NH4(+) + (S)-ureidoglycolate = (S)-2-ureidoglycine + H2O
Mass and charge balanced.
Compounds:
- NH4(+) (MNXM729302; chebi:28938), H4N, charge 1, SMILES [H][N+]([H])([H])[H]
- (S)-ureidoglycolate (MNXM733673; chebi:57296), C3H5N2O4, charge -1, SMILES NC(=O)N[C@@H](O)C(=O)[O-]
- (S)-2-ureidoglycine (MNXM729985; chebi:59947), C3H7N3O3, charge 0, SMILES NC(=O)N[C@H]([NH3+])C(=O)[O-]
- H2O (WATER; mnx:WATER), H2O, charge 0, SMILES [H]O[H]

The same reaction in each source database:
- KEGG: (S)-Ureidoglycine + H2O <=> (S)-Ureidoglycolate + Ammonia
- MetaCyc: (S)-ureidoglycine + H2O => (S)-ureidoglycolate + ammonium
- Rhea: (S)-2-ureidoglycine + H2O = (S)-ureidoglycolate + NH4(+)
- ModelSEED: H2O + Ureidoglycine = NH3 + Ureidoglycolate
- ModelSEED: H2O + Ureidoglycine = Ureidoglycolate + NH4+
- VMH: Water + Ureidoglycine => Ammonium + (-)-Ureidoglycolate

Names: ureidoglycine aminohydrolase; (S)-ureidoglycine aminohydrolase; Ureidoglycine aminohydrolase; R05554; URUR-RXN.r; rxn1611_x
EC numbers: 3.5.3.-; 3.5.3.26 ((S)-ureidoglycine aminohydrolase)
Source identifiers: KEGG R05554, MetaCyc URUR-RXN, Rhea 25241, ModelSEED rxn03842, ModelSEED rxn27436, ModelSEED rxn32842, ModelSEED rxn43771, VMH URDGLYAH
MetaNetX MNXR109676
